# MXD1
Organism: Homo sapiens
Identifier: Q05195
Protein name: Max dimerization protein 1

Regulation collected from pathway and interaction resources:
- AKT1 (RAC-alpha serine/threonine-protein kinase) inhibits MXD1 [BioGRID, DIP, HINT, PhosphoSite, SIGNOR, iPTMnet; PMID 18451027, 19526459]
- BIRC2 (Baculoviral IAP repeat-containing protein 2) acts on MXD1 [ACSN, InnateDB; PMID 18082613]
- RPS6KA1 (Ribosomal protein S6 kinase alpha-1) inhibits MXD1 [DIP, PhosphoSite, SIGNOR, iPTMnet; PMID 18451027]
- RPS6KB1 (Ribosomal protein S6 kinase beta-1) inhibits MXD1 [DIP, PhosphoSite, SIGNOR, iPTMnet; PMID 18451027]
- RPS6KB2 (Ribosomal protein S6 kinase beta-2) inhibits MXD1 [SIGNOR, iPTMnet; PMID 18451027]
- SMC3 (Structural maintenance of chromosomes protein 3) inhibits MXD1 [HPRD, Lit-BM-17, SIGNOR; PMID 9528857]
- Signalling regulators without a cited paper, each activates MXD1: CDK7, LCK, MAPK3, NEK4 [Wang]
- AR (Androgen receptor) regulates transcription of MXD1 [HTRIdb; PMID 20610535]
- CTNNB1 (Catenin beta-1) represses transcription of MXD1 [TFactS; PMID 12907606]
- FOXP3 (Forkhead box protein P3) regulates transcription of MXD1 [HTRIdb; PMID 20554955]
- SMAD3 (SMAD family member 3) induces transcription of MXD1 [NTNU.Curated, TRRUST, DoRothEA confidence D; PMID 21345218]
- STAT3 (Signal transducer and activator of transcription 3) induces transcription of MXD1 [NTNU.Curated; PMID 18203738]
- TCF7L2 (Transcription factor 7-like 2) represses transcription of MXD1 [TFactS; PMID 12907606]
- hsa-miR-125b targets the mRNA of MXD1 [miRTarBase; PMID 23099851]
- hsa-miR-138-5p targets the mRNA of MXD1 [miRTarBase; PMID 22921398]
- hsa-miR-19a targets the mRNA of MXD1 [miRTarBase; PMID 24675462]
- hsa-miR-19b-3p targets the mRNA of MXD1 [miRTarBase; PMID 24675462]
- hsa-miR-202-3p targets the mRNA of MXD1 [ncRDeathDB; PMID 25611699]
- hsa-miR-202-5p targets the mRNA of MXD1 [ncRDeathDB; PMID 25611699]
- hsa-miR-382-5p targets the mRNA of MXD1 [miRTarBase; PMID 27520398]
- Phosphorylation at Ser145 by RPS6KA1 [PhosphoSite, SIGNOR; PMID 18451027]; RPS6KB2 [SIGNOR; PMID 18451027]; RPS6KB1 [PhosphoSite, SIGNOR; PMID 18451027]; AKT1 [PhosphoSite, SIGNOR; PMID 19526459]
- Binding partners, no direction known: HDAC2 [BioGRID, HPRD; PMID 11101889, 9150134]; MAX [BioGRID, HINT, HPRD, IntAct, Lit-BM-17, Wang; PMID 8425218, 10229200, 12391307, 12553908, 17418410, 33961781, 8224841, 9528857, 11602341, 16140957, 16596619, 26186194, 27705803, 9886493]; MLX [HINT, Lit-BM-17; PMID 10918583, 11230181]; MXD1 [HINT, HPRD; PMID 12553908]; SIN3A [BioGRID, HINT, HPRD, Lit-BM-17; PMID 11106735, 20547842, 7889570, 15235594, 33961781, 26186194]

Intercellular roles and location: intracellular